A biosynthetic gene cluster
Organism: Aspergillus nidulans FGSC A4 (NCBI taxon 227321)
Biosynthetic class: PKS
Locus: BN001306.1, positions 48801-73973
Annotation: completeness unknown, quality questionable.

Genes, in cluster order
- ANIA_11200 (CBF82290.1; 219 aa, + strand): conserved hypothetical protein
- ANIA_11192 (CBF82292.1; 546 aa, + strand): cytochrome P450, putative (Eurofung). predicted role: biosynthetic, additional; domains p450
- ANIA_09221 (CBF82293.1; 822 aa, - strand): Putative Zn(II)2Cys6 transcription factor, putative (Eurofung)
- ANIA_09220 (CBF82295.1; 428 aa, - strand): toxin biosynthesis protein (GliH), putative (AFU_orthologue; AFUA_5G10320)
- ANIA_09219 (CBF82297.1; 553 aa, + strand): MFS transporter, putative (AFU_orthologue; AFUA_5G10340). predicted role: transport
- ANIA_09218 (CBF82299.1; 553 aa, - strand): cytochrome P450, putative (Eurofung). predicted role: biosynthetic, additional; domains p450
- ANIA_11198 (CBF82301.1; 452 aa, + strand): conserved hypothetical protein. predicted role: other
- ANIA_11199 (CBF82302.1; 284 aa, + strand): conserved hypothetical protein
- ANIA_11191 (CBF82304.1; 2458 aa, + strand): polyketide synthase, putative (JCVI). predicted role: biosynthetic; domain order PKS_KS(Iterative-KS) - PKS_AT - PKS_DH - PKS_ER - PKS_KR - PKS_PP

References: PMID 30339758, doi:10.1016/j.tetasy.2008.04.011, doi:10.1016/j.bbrc.2011.05.032, doi:10.3389/fmicb.2021.804333, doi:10.1021/acschembio.8b00679

This cluster makes (+)-asperlin, (2Z,4Z,6E)-octa-2,4,6-trienoic acid (MIBiG BGC0002180).

Compounds
- (+)-asperlin: C10H12O5, 212.0684 Da; SMILES C[C@@H]1[C@H](O1)[C@H]2[C@H](C=CC(=O)O2)OC(=O)C; bioactivity: Cytotoxicity, Antifungal, Antibiotic (antibacterial), Antibiotic (antibacterial) (tested, not observed), Antifungal (tested, not observed); structure evidence: Total synthesis [doi:10.1016/j.tetasy.2008.04.011]; database ids npatlas:NPA004517, pubchem:9859172, chemspider:8034872
- (2Z,4Z,6E)-octa-2,4,6-trienoic acid: C8H10O2, 138.0680 Da; SMILES OC(/C=C\C=C/C=C/C)=O; structure evidence: Mass spectrometry [doi:10.1021/acschembio.8b00679]